Relations between molecules in a Homo sapiens pathway from PathBank.
These relations were computed from reaction records, so a cited paper may support only one of the underlying steps.

ADCY2 changes the state of PRKAR1A, PRKAR1B, PRKAR2A, PRKAR2B [PMID 1677768, 2001286, 2114169, 3104109, 6328915, 7589461 and 23 more].
GNAS changes the state of PRKAR1A, PRKAR1B [PMID 1677768, 2001286, 2114169, 3104109, 6328915, 7589461 and 26 more]; PRKAR2A, PRKAR2B [PMID 1677768, 2001286, 2114169, 3104109, 6328915, 7589461 and 23 more].
ADA catalyses a step that precedes the step catalysed by AMPD1, GMPS, NT5C2; GMPR [PMID 6947796, 12381379]; PNP [PMID 114517, 1384322, 2104852, 3029074, 3182793, 6087295 and 7 more].
Each of ADCY2, GNAS catalyses a step that precedes the step catalysed by PDE4D [PMID 1677768, 2001286, 2114169, 3104109, 6328915, 7589461 and 28 more].
ADSL catalyses a step that precedes the step catalysed by ADSS1, ADSS2, APRT, PAICS, PRPS1L1; AK1 [PMID 1302001, 2004782, 16973378]; AMPD1 [PMID 1302001, 1400401, 1429593, 2004782, 2345176, 8366112 and 3 more]; ATIC [PMID 1302001, 2004782, 8366112, 8567683, 9378707, 10958654 and 5 more].
ADSS1 catalyses a step that precedes the step catalysed by ADSL [PMID 1592113, 8366112, 10958654, 15786719, 16973378]; AMPD1, ATIC, GMPR, HPRT1, IMPDH1, NT5C2, PAICS.
ADSS2 catalyses a step that precedes the step catalysed by ADSL [PMID 1302001, 1592113, 2004782, 2004783, 8366112, 10958654 and 2 more]; AMPD1, ATIC, GMPR, HPRT1, IMPDH1, NT5C2, PAICS.
AK1 catalyses a step that precedes the step catalysed by GUK1, NME6; NT5C2 [PMID 11133996].
AMPD1 catalyses a step that precedes the step catalysed by ADA, ADSL, AK1, APRT, GMPR, GMPS, HPRT1, PRPS1L1; ADSS1 [PMID 1429593, 1592113, 9857047, 15786719]; ADSS2 [PMID 1400401, 1429593, 1592113, 2004783, 2345176, 9857047 and 1 more]; ATIC [PMID 1400401, 2345176, 9378707, 11948179, 14966129]; IMPDH1 [PMID 1400401, 1429593, 2345176, 2902093, 7763314, 7903306 and 2 more]; NT5C2 [PMID 1383219, 1400401, 1429593, 2159925, 2345176, 2549385 and 7 more].
APRT catalyses a step that precedes the step catalysed by ADSL, ATIC, GDA, GMPR, GUK1, HPRT1, PNP, PPAT, PRPS1L1; AK1 [PMID 7056730, 14674717, 15196008]; AMPD1 [PMID 457664, 1400401, 1429593, 2345176, 7056730, 9857047 and 3 more]; NT5C2 [PMID 7056730, 11133996, 14674717, 15196008].
ATIC catalyses a step that precedes the step catalysed by ADSL, AMPD1, APRT, GART, HPRT1; ADSS1 [PMID 1592113, 8567683, 11096114, 11948179, 15786719, 18388293]; ADSS2 [PMID 1592113, 2004783, 8567683, 9378707, 11096114, 11948179 and 3 more]; GMPR [PMID 11948179]; IMPDH1 [PMID 2902093, 7763314, 7903306, 8567683, 9378707, 11096114 and 4 more]; NT5C2 [PMID 1383219, 2159925, 2549385, 2848805, 8567683, 9378707 and 9 more].
ENTPD8 catalyses a step that precedes the step catalysed by ADSS1, ADSS2, AMPD1, ATIC, GMPR, HPRT1, IMPDH1, NT5C2.
GART catalyses a step that precedes the step catalysed by ATIC; PFAS [PMID 2147474, 8110788, 11381136, 12450384, 18388293].
GDA catalyses a step that precedes the step catalysed by ADA, AMPD1, GMPS, HPRT1; GMPR [PMID 2372926, 3966794, 10075721, 20023034]; PNP [PMID 6087295, 9305963, 10075721].
GMPR catalyses a step that precedes the step catalysed by ADA, AMPD1, APRT, GMPS, HPRT1; ADSS1 [PMID 218932, 1592113, 12009299, 15786719, 16359702]; ADSS2 [PMID 218932, 1592113, 8188226, 12009299, 15786719, 16359702]; ATIC [PMID 8188226, 9378707, 11948179, 12009299, 14966129]; GUK1 [PMID 8663313]; IMPDH1 [PMID 218932, 7903306, 8188226, 12009299, 16359702, 16464785]; NT5C2 [PMID 218932, 1383219, 2159925, 2549385, 2848805, 8188226 and 7 more].
GMPS catalyses a step that precedes the step catalysed by ADSL, APRT, HPRT1, PPAT, PRPS1L1; AK1 [PMID 8089153]; AMPD1 [PMID 1400401, 1429593, 2345176, 7706277, 8089153, 9857047 and 1 more]; GMPR [PMID 218932, 7706277, 8089153, 8188226, 12009299, 16359702]; GUK1 [PMID 197968, 211390, 8089153, 8663313, 17277075, 23816837]; NT5C2 [PMID 8089153, 8450671, 10766785, 11133996].
Each of GUCY1A2, GUCY1B1 catalyses a step that precedes the step catalysed by PDE10A [PMID 1352257, 1356371, 7601467, 7761400, 7777544, 7954658 and 31 more].
GUK1 catalyses a step that precedes the step catalysed by APRT, HPRT1; GMPR [PMID 8188226, 12009299]; NME6 [PMID 8663313]; NT5C2 [PMID 8450671, 10899995].
HPRT1 catalyses a step that precedes the step catalysed by ADSS1 [PMID 6093778, 9132023, 15786719]; ADSS2 [PMID 1592113, 2004783, 3008106, 6093778, 6853490, 9132023]; AMPD1, APRT, GDA, GMPS, PNP, PPAT, PRPS1L1; ATIC [PMID 3008106, 6853490, 9378707, 11948179, 14966129]; GMPR [PMID 3008106, 6093778, 6853490, 8188226, 9132023, 12009299]; GUK1 [PMID 3008106, 6853490, 8663313, 9132023]; IMPDH1 [PMID 942489, 2902093, 3008106, 5767308, 6093778, 6853490 and 3 more]; NT5C2 [PMID 3008106, 6093778, 6853490, 8450671, 9132023, 10766785 and 1 more].
IMPDH1 catalyses a step that precedes the step catalysed by GMPS [PMID 942489, 2902093, 7706277, 7763314, 7903306, 8089153 and 2 more]; HPRT1; NT5C2 [PMID 2848805, 2902093, 7763314, 15699053, 16464785].
ITPA catalyses a step that precedes the step catalysed by ADSS1, ADSS2 [PMID 1592113, 11278832, 15786719, 20081199]; AMPD1, APRT, GMPR, GUK1, HPRT1; ATIC [PMID 9378707, 11278832, 11948179, 14966129]; IMPDH1 [PMID 7903306, 11278832, 16464785, 20081199]; NT5C2 [PMID 1383219, 2159925, 2549385, 2848805, 11133996, 11278832 and 8 more].
NME6 catalyses a step that precedes the step catalysed by ADCY2, AK1, GNAS, GUK1, PRPS1L1; ENTPD8 [PMID 31912, 237878, 1968061, 3511062, 4380255, 8981046 and 3 more]; GUCY1A2, GUCY1B1 [PMID 1352257, 7601467, 7761400, 7777544, 7954658, 8838319 and 8 more]; ITPA [PMID 7050910, 10727395, 11278832].
NT5C2 catalyses a step that precedes the step catalysed by ADA [PMID 280136, 2159925, 6947796, 8450671, 11133996, 12381379 and 2 more]; AK1, GUK1; PNP [PMID 114517, 2159925, 2737800, 2848805, 6087295, 8450671 and 8 more].
NUDT2 catalyses a step that precedes the step catalysed by APRT, GMPR, HPRT1; GUK1 [PMID 8663313]; NT5C2 [PMID 7767787, 9479504, 10766785, 11133996].
NUDT5 catalyses a step that precedes the step catalysed by ADSL, APRT; AK1 [PMID 10567213, 10722730, 12717453]; AMPD1 [PMID 1400401, 1429593, 2345176, 9857047, 10567213, 10722730 and 5 more]; PRPS1L1 [PMID 4328836, 17052728, 18462755, 21389046, 25692488, 27257257].
PAICS catalyses a step that precedes the step catalysed by ADSL [PMID 1302001, 2004782, 2183217, 2253271, 8366112, 10958654 and 3 more]; ADSS1; ADSS2 [PMID 1592113].
PDE10A catalyses a step that precedes the step catalysed by APRT, HPRT1; GMPR [PMID 218932, 8188226, 8557689, 8786098, 8884271, 9210593 and 16 more]; GUK1 [PMID 8663313, 8786098, 8884271, 9210593, 9419816, 9624146 and 11 more]; NT5C2 [PMID 8450671, 8786098, 8884271, 9210593, 9419816, 9624146 and 21 more].
PDE4D catalyses a step that precedes the step catalysed by ADSL, APRT, PRPS1L1; AK1 [PMID 8884271, 9210593, 9419816, 10725373, 10872825, 10906126 and 13 more]; AMPD1 [PMID 1400401, 1429593, 2345176, 8562305, 8884271, 9102399 and 26 more].
PFAS catalyses a step that precedes the step catalysed by PPAT.
PNP catalyses a step that precedes the step catalysed by ADA [PMID 6087295, 9305963, 12381379, 15016824]; APRT [PMID 6087295, 9305963, 14674717, 15196008]; GDA [PMID 114517, 2104852, 2372926, 3029074, 3966794, 6087295 and 5 more]; HPRT1 [PMID 114517, 3008106, 6087295, 6093778, 6853490, 9132023 and 3 more]; NT5C2.
PPAT catalyses a step that precedes the step catalysed by APRT, GMPS, HPRT1, PFAS, PRPS1L1; GART [PMID 762062, 2147474, 2183217, 4348202, 4726295, 8106516 and 3 more].
PRPS1L1 catalyses a step that precedes the step catalysed by ADCY2, ADSL, AK1, GNAS; AMPD1 [PMID 1429593, 4328836, 9857047]; APRT [PMID 457664, 865583, 1746557, 3343350, 4328836, 7056730 and 3 more]; HPRT1 [PMID 1282899, 2738157, 4328836, 5767308, 6093778, 6300847 and 3 more]; PPAT [PMID 762062, 4328836, 4348202, 4726295, 8106516, 8380692 and 1 more].
5'-Phosphoribosyl-N-formylglycinamide is consumed under control of PFAS.
water is consumed under control of ATAD1, ENTPD8; ENTPD5 [PMID 8955160, 9676430]; ITPA [PMID 10727395].
ATP is consumed under control of ADCY2 [PMID 7814360, 12834807, 14734786]; ATAD1, GNAS, NME6, PRPS1L1.
Each of glycine, N(1)-(5-phospho-D-ribosyl)glycinamide, 2-formamido-N(1)-(5-phospho-D-ribosyl)acetamidine is consumed under control of GART.
10-formyltetrahydrofolic acid is consumed under control of ATIC, GART.
5'-xanthylic acid is consumed under control of GMPS, HPRT1, NT5C2.
P(1),P(4)-bis(5'-guanosyl) tetraphosphate is consumed under control of NUDT2 [PMID 7487923, 15596429].
N(6)-(1,2-dicarboxyethyl)-AMP is consumed under control of ADSL, ADSS1, ADSS2.
GTP is consumed under control of ENTPD8, GUCY1A2, ITPA, NME6; GUCY1B1 [PMID 22171090].
L-glutamic acid is consumed under control of PPAT.
adenosine 5'-monophosphate is consumed under control of ADSL, AK1, APRT, ENTPD5, PRPS1L1; AMPD1 [PMID 1400401, 2345176].
ITP is consumed under control of ENTPD8, ITPA, NME6.
ammonia is consumed under control of ADA, AMPD1, GMPR, GMPS.
dADP is consumed under control of AK1, ENTPD5, NME6, RRM1, RRM2.
2'-deoxyguanosine 5'-monophosphate is consumed under control of DGUOK, GUK1, NT5C2.
guanine is consumed under control of APRT; GDA [PMID 2372926, 3966794, 10075721, 19470646]; HPRT1 [PMID 1282899, 2738157, 3008106, 6300847, 6853490, 9132023 and 2 more]; PNP [PMID 6087295, 9305963].
dATP is consumed under control of NME6.
Each of alpha-D-ribose 1-phosphate, 2-deoxy-D-ribofuranose 1-phosphate is consumed under control of PNP.
adenosine is consumed under control of ADA [PMID 2166947, 2783588, 3182793, 6947796, 12381379, 15016824 and 2 more]; PNP [PMID 6087295, 9305963].
adenine is consumed under control of APRT [PMID 457664, 865583, 1746557, 3343350, 7056730, 7915931 and 4 more]; PNP [PMID 6087295, 9305963].
guanosine is consumed under control of PNP [PMID 114517, 1384322, 2104852, 3029074, 6087295, 6771276 and 1 more].
ADP is consumed under control of ENTPD5 [PMID 8955160, 9676430]; GUK1, NME6.
ADP-D-ribose is consumed under control of NUDT5.
L-aspartic acid is consumed under control of ADSS1, ADSS2, PAICS.
5-O-phosphono-alpha-D-ribofuranosyl diphosphate is consumed under control of APRT, HPRT1, PPAT, PRPS1L1.
2'-deoxyguanosine is consumed under control of DGUOK [PMID 2845866, 6295492, 8692979, 11427893]; NT5C2; PNP [PMID 1384322, 2104852, 3029074, 6087295, 6771276, 9305963 and 1 more].
IMP is consumed under control of ADSS1, ADSS2, AMPD1, ATIC, GMPR, HPRT1, IMPDH1, NT5C2.
2'-deoxyadenosine is consumed under control of ADA [PMID 2166947, 2783588, 3182793, 6947796, 12381379, 15016824]; NT5C2; PNP [PMID 6087295, 9305963].
guanosine 5'-monophosphate is consumed under control of APRT, GMPR, GUK1, HPRT1, NT5C2.
hypoxanthine is consumed under control of HPRT1 [PMID 1282899, 2738157, 3008106, 6093778, 6300847, 6853490 and 3 more]; PNP [PMID 6087295, 9305963, 14706628]; XDH [PMID 2610112, 7929072, 8670112, 17301077, 18538891, 18538892 and 1 more].
3',5'-cyclic AMP is consumed under control of PDE4D.
GDP is consumed under control of ENTPD5, GUK1, NME6.
inosine is consumed under control of PNP [PMID 114517, 1384322, 2104852, 3029074, 6087295, 6771276 and 2 more].
9H-xanthine is consumed under control of HPRT1; PNP [PMID 6087295, 9305963]; XDH [PMID 6094556, 8670112, 12637268, 17301077, 23203137].
2'-deoxyadenosine 5'-monophosphate is consumed under control of AK1, NT5C2.
IDP is consumed under control of ENTPD8, NME6.
fumaric acid is consumed under control of ADSL.
L-glutamine is consumed under control of PFAS; PPAT [PMID 8106516, 8380692, 9108165].
xanthosine is consumed under control of PNP [PMID 6087295, 9305963, 12180982].
SAICAR is consumed under control of ADSL, PAICS.
phosphate(3-) is consumed under control of ENTPD5.
Each of 5-formamido-1-(5-phospho-D-ribosyl)imidazole-4-carboxamide, 5,6,7,8-tetrahydrofolic acid is consumed under control of ATIC.
AICA ribonucleotide is consumed under control of ADSL, APRT, ATIC.
5-aminoimidazole-4-carboxamide is consumed under control of APRT.
2',3'-cyclic GMP is consumed under control of PDE10A.
Each of 5-amino-1-(5-phospho-D-ribosyl)imidazole-4-carboxylic acid, 5-amino-1-(5-phospho-D-ribosyl)imidazole is consumed under control of PAICS.
dGDP is consumed under control of GUK1, NME6, RRM1, RRM2.
2'-deoxyinosine is consumed under control of ADA; PNP [PMID 1384322, 2104852, 3029074, 6087295, 6771276, 9305963 and 2 more].
5-phospho-beta-D-ribosylamine is consumed under control of GART, PPAT.
D-ribofuranose 5-phosphate is consumed under control of PRPS1L1.
5'-Phosphoribosyl-N-formylglycinamide is used to produce 2-formamido-N(1)-(5-phospho-D-ribosyl)acetamidine, L-glutamic acid.
water is used to produce adenosine 5'-monophosphate [PMID 8955160, 9676430]; ADP, GDP, guanosine 5'-monophosphate, phosphate(3-), phosphoric acid.
ATP is used to produce 5-O-phosphono-alpha-D-ribofuranosyl diphosphate, ADP, GTP, adenosine 5'-monophosphate, diphosphate(4-), phosphoric acid; 3',5'-cyclic AMP [PMID 6285339, 7814360, 12724328, 12834807, 14734786, 15521361].
glycine is used to produce N(1)-(5-phospho-D-ribosyl)glycinamide.
10-formyltetrahydrofolic acid is used to produce 5'-Phosphoribosyl-N-formylglycinamide, 5,6,7,8-tetrahydrofolic acid, 5-formamido-1-(5-phospho-D-ribosyl)imidazole-4-carboxamide.
5'-xanthylic acid is used to produce 5-O-phosphono-alpha-D-ribofuranosyl diphosphate, 9H-xanthine, adenosine 5'-monophosphate, guanosine 5'-monophosphate, xanthosine.
Each of P(1),P(4)-bis(5'-guanosyl) tetraphosphate, 2',3'-cyclic GMP is used to produce guanosine 5'-monophosphate.
N(6)-(1,2-dicarboxyethyl)-AMP is used to produce IMP, L-aspartic acid, adenosine 5'-monophosphate, fumaric acid.
GTP is used to produce 2',3'-cyclic GMP, ATP, guanosine 5'-monophosphate, phosphate(3-); GDP [PMID 8774883, 11604548, 15780592, 17097148, 17604717, 18466115 and 2 more].
L-glutamic acid is used to produce 5-O-phosphono-alpha-D-ribofuranosyl diphosphate, L-glutamine.
adenosine 5'-monophosphate is used to produce 5-O-phosphono-alpha-D-ribofuranosyl diphosphate, ATP, D-ribofuranose 5-phosphate, IMP, N(6)-(1,2-dicarboxyethyl)-AMP, ammonia, water; adenine [PMID 692402, 6778226]; ADP [PMID 195572, 8843353, 9434148, 11485571].
ITP is used to produce ATP, IDP, IMP.
ammonia is used to produce 2'-deoxyadenosine, adenosine 5'-monophosphate, guanosine 5'-monophosphate.
dADP is used to produce 2'-deoxyadenosine 5'-monophosphate, ATP, dATP.
2'-deoxyguanosine 5'-monophosphate is used to produce 2'-deoxyguanosine, ATP, dGDP.
guanine is used to produce ammonia, guanosine 5'-monophosphate; 2'-deoxyguanosine, guanosine [PMID 2104852, 3029074, 6087295, 6771276, 9305963]; 9H-xanthine [PMID 10075721, 19470646].
dATP is used to produce ATP, dADP.
alpha-D-ribose 1-phosphate is used to produce adenosine, guanosine, inosine, xanthosine.
adenosine is used to produce ammonia [PMID 15926889, 20147294]; alpha-D-ribose 1-phosphate; adenine [PMID 6087295, 9305963]; inosine [PMID 3182793, 12381379, 15016824, 15926889, 20147294].
adenine is used to produce adenosine 5'-monophosphate [PMID 692402, 6778226, 14674717, 15196008]; 2'-deoxyadenosine, adenosine [PMID 6087295, 9305963].
guanosine is used to produce guanine [PMID 2104852, 3029074, 6087295, 6771276, 9305963]; alpha-D-ribose 1-phosphate.
ADP is used to produce ATP, guanosine 5'-monophosphate; adenosine 5'-monophosphate [PMID 195572, 8843353, 8955160, 9434148, 9676430, 11278936 and 1 more].
ADP-D-ribose is used to produce D-ribofuranose 5-phosphate, adenosine 5'-monophosphate.
Each of L-aspartic acid, fumaric acid is used to produce N(6)-(1,2-dicarboxyethyl)-AMP, SAICAR.
5-O-phosphono-alpha-D-ribofuranosyl diphosphate is used to produce 5'-xanthylic acid, 5-phospho-beta-D-ribosylamine, AICA ribonucleotide, ATP, D-ribofuranose 5-phosphate, IMP, L-glutamic acid, adenosine 5'-monophosphate, guanosine 5'-monophosphate.
2'-deoxyguanosine is used to produce 2'-deoxyguanosine 5'-monophosphate, 2-deoxy-D-ribofuranose 1-phosphate; guanine [PMID 2104852, 3029074, 6087295, 6771276, 9305963].
IMP is used to produce 5'-xanthylic acid, 5-O-phosphono-alpha-D-ribofuranosyl diphosphate, 5-formamido-1-(5-phospho-D-ribosyl)imidazole-4-carboxamide, N(6)-(1,2-dicarboxyethyl)-AMP, adenosine 5'-monophosphate, guanosine 5'-monophosphate, hypoxanthine, inosine.
2'-deoxyadenosine is used to produce 2'-deoxyadenosine 5'-monophosphate, 2-deoxy-D-ribofuranose 1-phosphate, ammonia; adenine [PMID 6087295, 9305963]; 2'-deoxyinosine [PMID 3182793, 12381379, 15016824].
guanosine 5'-monophosphate is used to produce 5-O-phosphono-alpha-D-ribofuranosyl diphosphate, ADP, GDP, IMP, ammonia, guanine, guanosine.
hypoxanthine is used to produce hydrogen peroxide [PMID 1643670, 3010873, 8343533, 8670112, 11993848, 17301077 and 3 more]; IMP; 2'-deoxyinosine, inosine [PMID 2104852, 3029074, 6087295, 6771276, 9305963, 14706628]; 9H-xanthine [PMID 1643670, 2713424, 3010873, 8248161, 8343533, 8670112 and 5 more].
3',5'-cyclic AMP is used to produce adenosine 5'-monophosphate.
GDP is used to produce ADP, ATP, guanosine 5'-monophosphate; GTP [PMID 9853756, 11752597, 17084085].
inosine is used to produce alpha-D-ribose 1-phosphate; hypoxanthine [PMID 2104852, 3029074, 6087295, 6771276, 9305963, 14706628].
9H-xanthine is used to produce 5'-xanthylic acid; 7,9-dihydro-1H-purine-2,6,8(3H)-trione [PMID 1643670, 8343533, 8670112, 11246119, 12632927, 12637268 and 5 more]; xanthosine [PMID 6087295, 9305963].
2'-deoxyadenosine 5'-monophosphate is used to produce 2'-deoxyadenosine, dADP.
IDP is used to produce IMP, ITP.
L-glutamine is used to produce 2-formamido-N(1)-(5-phospho-D-ribosyl)acetamidine, 5-phospho-beta-D-ribosylamine, L-glutamic acid.
xanthosine is used to produce alpha-D-ribose 1-phosphate; 9H-xanthine [PMID 6087295, 9305963].
SAICAR is used to produce 5-amino-1-(5-phospho-D-ribosyl)imidazole-4-carboxylic acid, AICA ribonucleotide, ATP, L-aspartic acid, fumaric acid.
N(1)-(5-phospho-D-ribosyl)glycinamide is used to produce 5'-Phosphoribosyl-N-formylglycinamide, 5,6,7,8-tetrahydrofolic acid.
phosphate(3-) is used to produce dATP.
5-formamido-1-(5-phospho-D-ribosyl)imidazole-4-carboxamide is used to produce 10-formyltetrahydrofolic acid, AICA ribonucleotide, IMP.
AICA ribonucleotide is used to produce 5,6,7,8-tetrahydrofolic acid, 5-O-phosphono-alpha-D-ribofuranosyl diphosphate, 5-aminoimidazole-4-carboxamide, 5-formamido-1-(5-phospho-D-ribosyl)imidazole-4-carboxamide, SAICAR.
2-formamido-N(1)-(5-phospho-D-ribosyl)acetamidine is used to produce 5-amino-1-(5-phospho-D-ribosyl)imidazole.
5-aminoimidazole-4-carboxamide is used to produce AICA ribonucleotide.
5,6,7,8-tetrahydrofolic acid is used to produce 10-formyltetrahydrofolic acid, AICA ribonucleotide.
5-amino-1-(5-phospho-D-ribosyl)imidazole-4-carboxylic acid is used to produce 5-amino-1-(5-phospho-D-ribosyl)imidazole, SAICAR.
2-deoxy-D-ribofuranose 1-phosphate is used to produce 2'-deoxyadenosine, 2'-deoxyguanosine, 2'-deoxyinosine.
5-amino-1-(5-phospho-D-ribosyl)imidazole is used to produce 5-amino-1-(5-phospho-D-ribosyl)imidazole-4-carboxylic acid.
dGDP is used to produce 2'-deoxyguanosine 5'-monophosphate, ATP, dGTP.
2'-deoxyinosine is used to produce 2'-deoxyadenosine, 2-deoxy-D-ribofuranose 1-phosphate; hypoxanthine [PMID 2104852, 3029074, 6087295, 6771276, 9305963, 14706628].
5-phospho-beta-D-ribosylamine is used to produce 5-O-phosphono-alpha-D-ribofuranosyl diphosphate, L-glutamine, N(1)-(5-phospho-D-ribosyl)glycinamide.
D-ribofuranose 5-phosphate is used to produce 5-O-phosphono-alpha-D-ribofuranosyl diphosphate, adenosine 5'-monophosphate.
ADA controls production of 2'-deoxyadenosine, ammonia; inosine [PMID 3182793, 6947796, 12381379, 15016824, 16221767]; 2'-deoxyinosine [PMID 3182793, 6947796, 12381379, 15016824].
ADCY2 controls production of 3',5'-cyclic AMP [PMID 7814360, 12834807, 14734786]; diphosphate(4-).
ADSL controls production of AICA ribonucleotide, N(6)-(1,2-dicarboxyethyl)-AMP, SAICAR, fumaric acid; adenosine 5'-monophosphate [PMID 1302001, 2004782].
Each of ADSS1, ADSS2 controls production of IMP, L-aspartic acid, N(6)-(1,2-dicarboxyethyl)-AMP.
AK1 controls production of 2'-deoxyadenosine 5'-monophosphate, ADP, dADP.
AMPD1 controls production of IMP, adenosine 5'-monophosphate, ammonia.
APRT controls production of adenosine 5'-monophosphate [PMID 14674717, 15196008]; 5-O-phosphono-alpha-D-ribofuranosyl diphosphate, 5-aminoimidazole-4-carboxamide, AICA ribonucleotide, adenine, guanine, guanosine 5'-monophosphate.
ATAD1 controls production of ADP, phosphoric acid.
ATIC controls production of 10-formyltetrahydrofolic acid, 5,6,7,8-tetrahydrofolic acid, 5-formamido-1-(5-phospho-D-ribosyl)imidazole-4-carboxamide, AICA ribonucleotide, IMP.
DGUOK controls production of 2'-deoxyguanosine, 2'-deoxyguanosine 5'-monophosphate.
ENTPD5 controls production of ADP, dATP, guanosine 5'-monophosphate, water; adenosine 5'-monophosphate [PMID 8955160, 9676430].
ENTPD8 controls production of GDP, IDP, IMP, phosphate(3-).
GART controls production of 5'-Phosphoribosyl-N-formylglycinamide, 5,6,7,8-tetrahydrofolic acid, 5-amino-1-(5-phospho-D-ribosyl)imidazole, N(1)-(5-phospho-D-ribosyl)glycinamide.
GDA controls production of ammonia; 9H-xanthine [PMID 2372926, 3966794, 10075721, 19470646].
GMPR controls production of IMP, ammonia, guanosine 5'-monophosphate.
GMPS controls production of adenosine 5'-monophosphate [PMID 4073493]; guanosine 5'-monophosphate.
GNAS controls production of 3',5'-cyclic AMP [PMID 11895442, 12724320, 15598656]; diphosphate(4-).
Each of GUCY1A2, GUCY1B1 controls production of 2',3'-cyclic GMP.
GUK1 controls production of 2'-deoxyguanosine 5'-monophosphate, ADP, GDP, dGDP, guanosine 5'-monophosphate.
HPRT1 controls production of 5'-xanthylic acid, 5-O-phosphono-alpha-D-ribofuranosyl diphosphate, 9H-xanthine, IMP, guanine, guanosine 5'-monophosphate, hypoxanthine.
IMPDH1 controls production of 5'-xanthylic acid.
ITPA controls production of IMP, guanosine 5'-monophosphate.
NME6 controls production of ADP, ATP, GDP, GTP, IDP, ITP, dADP, dATP, dGTP.
NT5C2 controls production of 2'-deoxyadenosine 5'-monophosphate, 2'-deoxyguanosine 5'-monophosphate; guanosine [PMID 2157703, 2848805, 8450671, 10681516, 10766785, 11083867 and 2 more]; 2'-deoxyguanosine [PMID 2157703, 2848805, 10681516, 10766785, 10899995, 11083867 and 2 more]; 2'-deoxyadenosine [PMID 8450671]; inosine [PMID 1383219, 2157703, 2159925, 2549385, 2848805, 10681516 and 7 more]; xanthosine [PMID 2848805, 15699053].
Each of NUDT2, PDE10A controls production of guanosine 5'-monophosphate.
NUDT5 controls production of adenosine 5'-monophosphate [PMID 10567213, 10722730, 12717453]; D-ribofuranose 5-phosphate.
PAICS controls production of 5-amino-1-(5-phospho-D-ribosyl)imidazole, 5-amino-1-(5-phospho-D-ribosyl)imidazole-4-carboxylic acid, L-aspartic acid, SAICAR.
PDE4D controls production of adenosine 5'-monophosphate [PMID 8884271, 9210593, 9419816, 10725373, 10872825, 10906126 and 13 more].
PFAS controls production of 2-formamido-N(1)-(5-phospho-D-ribosyl)acetamidine, L-glutamic acid.
PNP controls production of guanine [PMID 114517, 2104852, 3029074, 6087295, 6771276, 9305963 and 1 more]; 2-deoxy-D-ribofuranose 1-phosphate, alpha-D-ribose 1-phosphate; 2'-deoxyadenosine, 2'-deoxyguanosine, adenine, adenosine, guanosine, xanthosine [PMID 6087295, 9305963]; hypoxanthine [PMID 114517, 2104852, 3029074, 6087295, 6771276, 9305963 and 2 more]; 2'-deoxyinosine, inosine [PMID 6087295, 9305963, 14706628]; 9H-xanthine [PMID 6087295, 9305963, 12180982].
PPAT controls production of 5-O-phosphono-alpha-D-ribofuranosyl diphosphate, 5-phospho-beta-D-ribosylamine, L-glutamic acid, L-glutamine.
PRPS1L1 controls production of 5-O-phosphono-alpha-D-ribofuranosyl diphosphate, ATP, D-ribofuranose 5-phosphate, adenosine 5'-monophosphate.
Each of RRM1, RRM2 controls production of dADP, dGDP.
XDH controls production of hydrogen peroxide [PMID 6094556, 8670112, 12637268, 17301077, 18538891, 18538892 and 1 more]; 9H-xanthine [PMID 2610112, 8670112, 17301077, 18538891, 18538892, 23203137]; 7,9-dihydro-1H-purine-2,6,8(3H)-trione [PMID 6094556, 8670112, 9091892, 12637268, 17301077, 19158351 and 2 more].
5'-Phosphoribosyl-N-formylglycinamide reacts with L-glutamine.
water reacts with ADP, ATP, GDP, GTP.
ATP reacts with D-ribofuranose 5-phosphate, GDP.
glycine reacts with 5-phospho-beta-D-ribosylamine.
10-formyltetrahydrofolic acid reacts with AICA ribonucleotide, N(1)-(5-phospho-D-ribosyl)glycinamide.
5'-xanthylic acid reacts with ammonia, diphosphate(4-).
Each of N(6)-(1,2-dicarboxyethyl)-AMP, adenosine, guanosine, 2'-deoxyguanosine, inosine, xanthosine reacts with phosphate(3-).
Each of GTP, ITP, 2'-deoxyguanosine 5'-monophosphate, dATP reacts with ADP.
L-glutamic acid reacts with 5-phospho-beta-D-ribosylamine, diphosphate(4-).
adenosine 5'-monophosphate reacts with 5-O-phosphono-alpha-D-ribofuranosyl diphosphate, diphosphate(4-), fumaric acid, phosphoric acid.
ammonia reacts with 2'-deoxyinosine, IMP.
dADP reacts with ADP, phosphate(3-).
guanine reacts with 2-deoxy-D-ribofuranose 1-phosphate, 5-O-phosphono-alpha-D-ribofuranosyl diphosphate, alpha-D-ribose 1-phosphate.
alpha-D-ribose 1-phosphate reacts with 9H-xanthine, adenine, hypoxanthine.
carbon dioxide reacts with 5-amino-1-(5-phospho-D-ribosyl)imidazole.
adenine reacts with 2-deoxy-D-ribofuranose 1-phosphate, 5-O-phosphono-alpha-D-ribofuranosyl diphosphate.
ADP reacts with GDP, SAICAR, dGDP.
L-aspartic acid reacts with 5-amino-1-(5-phospho-D-ribosyl)imidazole-4-carboxylic acid, IMP.
5-O-phosphono-alpha-D-ribofuranosyl diphosphate reacts with 5-aminoimidazole-4-carboxamide, 9H-xanthine, L-glutamine, hypoxanthine.
Each of IMP, guanosine 5'-monophosphate reacts with diphosphate(4-).
2'-deoxyadenosine reacts with phosphate(3-), phosphoric acid.
hypoxanthine reacts with 2-deoxy-D-ribofuranose 1-phosphate.
fumaric acid reacts with AICA ribonucleotide.
SAICAR reacts with phosphoric acid.
diphosphate(4-) reacts with 5-phospho-beta-D-ribosylamine, AICA ribonucleotide.
phosphate(3-) reacts with 2'-deoxyinosine.
5-formamido-1-(5-phospho-D-ribosyl)imidazole-4-carboxamide reacts with 5,6,7,8-tetrahydrofolic acid.
Found in complexes with one another: GUCY1A2, GUCY1B1 [PMID 1683630, 2466984, 14681455, 23505436].
Found in complexes with one another: RRM1, RRM2 [PMID 14681455, 18997010, 24600515].

Genes (42): ADA, ADCY2, ADSL, ADSS1, ADSS2, AK1, AMPD1, APRT, ATAD1, ATIC, DGUOK, ENTPD5, ENTPD8, GART, GDA, GMPR, GMPS, GNAS, GUCY1A2, GUCY1B1, GUK1, HPRT1, IMPDH1, ITPA, NME6, NT5C2, NUDT2, NUDT5, PAICS, PDE10A, PDE4D, PFAS, PNP, PPAT, PRKAR1A, PRKAR1B, PRKAR2A, PRKAR2B, PRPS1L1, RRM1, RRM2, XDH
Small molecules (61): 10-formyltetrahydrofolic acid; 2',3'-cyclic GMP; 2'-deoxyadenosine; 2'-deoxyadenosine 5'-monophosphate; 2'-deoxyguanosine; 2'-deoxyguanosine 5'-monophosphate; 2'-deoxyinosine; 2-deoxy-D-ribofuranose 1-phosphate; 2-formamido-N(1)-(5-phospho-D-ribosyl)acetamidine; 3',5'-cyclic AMP; 5'-Phosphoribosyl-N-formylglycinamide; 5'-xanthylic acid; 5,6,7,8-tetrahydrofolic acid; 5-O-phosphono-alpha-D-ribofuranosyl diphosphate; 5-amino-1-(5-phospho-D-ribosyl)imidazole; 5-amino-1-(5-phospho-D-ribosyl)imidazole-4-carboxylic acid; 5-aminoimidazole-4-carboxamide; 5-formamido-1-(5-phospho-D-ribosyl)imidazole-4-carboxamide; 5-phospho-beta-D-ribosylamine; 7,9-dihydro-1H-purine-2,6,8(3H)-trione; 9H-xanthine; ADP; ADP-D-ribose; AICA ribonucleotide; ATP; D-ribofuranose 5-phosphate; GDP; GTP; IDP; IMP; ITP; L-aspartic acid; L-glutamic acid; L-glutamine; N(1)-(5-phospho-D-ribosyl)glycinamide; N(6)-(1,2-dicarboxyethyl)-AMP; P(1),P(4)-bis(5'-guanosyl) tetraphosphate; SAICAR; adenine; adenosine; adenosine 5'-monophosphate; alpha-D-ribose 1-phosphate; ammonia; carbon dioxide; dADP; dATP; dGDP; dGTP; diphosphate(4-); fumaric acid; glycine; guanine; guanosine; guanosine 5'-monophosphate; hydrogen peroxide; hypoxanthine; inosine; phosphate(3-); phosphoric acid; water; xanthosine

Pathway: Xanthinuria Type I